Tetrachlorodibenzodioxin (part 2 of 41)
Mus musculus, Comparative Toxicogenomics Database, MeSH D013749

- Nfe2l1, Nrf1, Nfib, Nfic, Nfkb1, Nfkb2, Nfkbia, Nfkbib, Nfkbie, Nfkbil1, Nfkbiz, Nfrkb, Nfs1, Nfu1, Nfx1, Nfya, Nfyb, Nfyc, Nhej1, Nherf1, Nherf2, Nhlrc2, Nhlrc3, Nhsl1, Niban1, Niban2, Nicn1, Nid1, Nid2, Nif3l1, Nifk, Nin, Ninj1, Ninj2, Nip7, Nipa1, Nipal2, Nipbl, Nipsnap2, Nipsnap3a, Nisch, Nit1, Nkain2, Nkain3, Nkd1, Nkiras2, Nkrf, Nktr, Nkx1-2, Nkx2-5, Nle1, Nlgn2, Nln, Nlrp1a, Nlrp2, Nlrp4e, Nlrp9b, Nlrx1, Nmb, Nme1, Nme2, Nme3, Nme4, Nme7, Nmi, Nmnat1, Nmnat2, Nmnat3, Nmral1, Nms, Nmt1, Nmt2, Nnat, Nnmt, Nnt, Nob1, Noc3l, Noc4l, Noct, Nod1, Nop2, Nol10, Nol11, Nol12, Nol3, Nop58, Nol6, Nop10, Nolc1, Nomo1, Nop14, Nop56, Nos3, Nosip, Notch2, Noto, Nox3, Noxo1, Npas3, Npc2, Npdc1, Npepl1, Npff, Npffr2, Nphp1, Npm1, Npm2, Npm3, Npm3-ps1, Npr2, Nprl3, Npsr1, Nptn, Npy2r, Nqo2, Nr1d1, Nr1h2, Nr1h3, Nr1h5, Nr2c1, Nr2c2ap, Nr2e1, Nr2f2, Nr2f6, Nr4a2, Nr5a2, Nr6a1, Nradd, Nrap, Nras, Nrbf2, Nrbp2, Nrdc, Nrg1, Nrip3, Nrk, Nrm, Nrn1, Nrn1l, Nrp, Optn, Nrp2, Nrsn1, Nrtn, Nsdhl, Nsf, Nsfl1c, Nsg1, Nsl1, Nsmaf, Nsmce1, Nsmce2 (PMID 21570461)
- Nsmf, Nsun2, Nsun3, Nsun4, Nsun5, Nsun6, Nt5c, Nt5c2, Nt5c3, Nt5c3b, Nt5dc1, Nt5dc3, Nt5m, Ntan1, Nthl1, Ntmt1, Nuak1, Nuak2, Nub1, Nubp1, Nubp2, Nucb1, Nucb2, Nucks1, Nudc, Nudcd1, Nudcd2, Nudcd3, Nudc-ps1, Nudt1, Nudt12, Nudt14, Nudt16l1, Nudt19, Nudt2, Nudt21, Nudt22, Nudt4, Nudt5, Nudt6, Nudt9, Numa1, Numb, Nup107, Nup133, Nup155, Nup160, Nup35, Nup37, Nup42, Nup43, Nup50, Nup54, Nup58, Nup62, Nup85, Nup88, Nup93, Nup98, Nupr1, Nus1, Nusap1, Nxf1, Nxf7, Nxt1, Nxt2, Oas1a, Oas1d, Oat, Oaz2, Oaz3, Obox2, Obox5, Ocrl, Odad1, Odc1, Odf1, Odf2, Ogdh, Ogfod1, Ogfod2, Ogfr, Ogfrl1, Ogn, Ogt, Oit3, Ola1, Olfm2, Olfml1, Olfml2b, Olfml3, Oma1, Omp, Onecut2, Opa1, Ophn1, Or10a48, Or10aa1, Or10ad1c, Or10al3, Or10am5, Or10d1b, Or10d4, Or10d4b, Or10n1, Or10v1, Or10v9, Or11h23, Or11h4, Or11j4, Or12j2, Or12j5, Or13a1, Or13a20, Or13a27, Or13c7b, Or13e8, Or14a257, Or14a258, Or14c39, Or14c46, Or1aa2, Or1ad6, Or1ak2, Or1e19, Or1e1c, Or1e22, Or1e30, Or1j11, Or1j14, Or1j16, Or1j18, Or1q1, Or1r1, Or2a20, Or2a25, Or2ag13, Or2ag17, Or2ag1b, Or2ah1, Or2f1, Or2g7, Or2h2, Or2h2c, Or2k2, Or2l13, Or2n1, Or2r11, Or2r3, Or2t45 (PMID 21570461)
- Or2t47, Or2t6, Or2w25, Or2w3, Or2y11, Or2y12, Or2y13, Or2y16, Or2y1c, Or2z9, Or4a75, Or4b12, Or4c1, Or4c114, Or4c117, Or4c11b, Or4c127, Or4d10b, Or4e2, Or4f14, Or4f62, Or4k15, Or4k38, Or4k44, Or4k5, Or4l15, Or4p19, Or4p23, Or4x15, Or4z4, Or51a10, Or51a8, Or51b4, Or51g1, Or51k2, Or51q1, Or51r1, Or51s1, Or51t4, Or52ab2, Or52ab7, Or52ac1, Or52d3, Or52j3, Or52s1, Or52w1, Or5ac24, Or5ak24, Or5an10, Or5an11, Or5an6, Or5aq1, Or5b102, Or5b107, Or5b108, Or5b109, Or5b123, Or5b12b, Or5b98, Or5bh3, Or5d16, Or5d46, Or5e1, Or5h25, Or5k15, Or5k1b, Or5m11, Or5p68, Or5t5, Or5t9, Or5w1b, Or6b13, Or6b6, Or6c1, Or6c202, Or6c203, Or6c204, Or6c205, Or6c209, Or6c66, Or6c68, Or6c69c, Or6c76, Or6c8b, Or6e1, Or6k6, Or7d11, Or7e169, Or7e177, Or7g12, Or7g17, Or7g21, Or7g28, Or8b1, Or8b101, Or8b12b, Or8b1d, Or8b36, Or8b46, Or8b48, Or8c13, Or8c16, Or8c9, Or8d1, Or8d23, Or8g17, Or8g2, Or8g24, Or8k16, Or8k20, Or8k32, Or8k33, Or8s5, Or8u9, Or9g10, Or9g8, Or9m1, Or9s27, Orai1, Orc6, Ormdl3, Os9, Osbpl11, Osbpl2, Osbpl3, Osbpl5, Osbpl8, Osbpl9, Osgep, Osgepl1, Osgin1, Osmr, Osr1, Ostf1, Ostm1, Otop2, Otos, Ott, Otud5, Otud6b, Otud7b, Ovgp1, Oxr1, Oxsr1, P2rx3, P2rx4, P2rx6, P2rx7, P2ry14, P2ry2 (PMID 21570461)
- P3h1, P4ha1, P4ha2, P4ha3, P4hb, Pa2g4, Pabir2, Pabpc1, Pabpc4, Pabpn1, Pacs2, Pacsin2, Pacsin3, Padi1, Padi3, Padi4, Paf1, Pafah1b1, Pafah1b3, Paip1, Paip2, Paip2b, Pak3, Pak6, Pakap, Palb2, Palld, Palm, Palmd, Pals1, Pals2, Pam, Pan2, Rdh14, Pan3, Pank1, Pank2, Pank3, Papolg, Papss1, Papss2, Paqr3, Paqr7, Paqr8, Pard3, Pard3b, Pard6a, Pard6b, Park7, Parl, Parp1, Parp12, Parp14, Parp16, Parp2, Parp3, Parp6, Parp8, Pars2, Parva, Pask, Patj, Patl1, Pax2, Pbk, Pbp2, Pbrm1, Pbx1, Pbx2, Pbx3, Pcbd1, Pcbd2, Pcbp1, Pcbp2, Pcbp3, Pccb, Pcdh1, Pcdh17, Pcdh8, Pcdhac1, Pcdhb1, Pcdhb18, Pcdhb20, Pcdhb21, Pcdhb22, Pcdhga10, Pcdhga8, Pcdhgc3, Pced1b, Pcf11, Pcgf3, Pcgf5, Pcgf6, Pcif1, Pcmt1, Pcmtd1, Pcnt, Pcnx3, Pcolce, Pcolce2, Pcsk2, Pcsk4, Pcsk7, Pcx, Pcyox1, Pcyox1l, Pcyt1a, Pcyt1b, Pcyt2, Pdcd10, Pdcd11, Pdcd1lg2, Pdcd2, Pdcd2l, Pdcd4, Pdcd5, Pdcd6ip, Pdcl, Pdcl3, Pde2a, Pde4a, Pde4c, Pde4d, Pde4dip, Pde6d, Pde6h, Pdgfa, Pdgfb, Pdgfra, Pdgfrb, Pdha1, Pdhb, Pdia3, Pdia5, Pdia6, Pdik1l, Pdk1, Pdk2, Pdk4, Pdlim1, Pdlim2, Pdlim5, Pdlim7, Pdp1, Pdpk1, Pdpn, Pdrg1, Pdss1, Pdx1, Pdxdc1, Pdxk (PMID 21570461)
- Pdxp, Pdyn, Pdzd11, Pdzd8, Pea15a, Pef1, Peg12, Peli1, Peli2, Pelo, Pelp1, Pemt, Per1, Per3, Perp, Pes1, Pex10, Pex11a, Pex11g, Pex13, Pex14, Pex16, Pex19, Pex2, Pex26, Pex3, Pex5, Pex6, Pex7, Pfdn1, Pfdn2, Pfdn4, Pfdn5, Pfkfb2, Pfkl, Pfkm, Pfkp, Pfn1, Pfn2, Pfn4, Pfpl, Pgam1, Pgam5, Pgap3, Pgd, Pgghg, Pgk1, Pglyrp1, Pgm2, Pgp, Pgpep1, Pgrmc1, Pgs1, Phactr4, Phax, Phb2, Phc2, Pheta1, Phex, Phf11, Phf12, Phf13, Phf14, Phf2, Phf20l1, Phf21a, Phf23, Phf24, Phf5a, Phf6, Phf7, Phf8, Phgdh, Phka1, Phka2, Phkb, Phlda3, Phldb1, Phlpp1, Phospho1, Phospho2, Phrf1, Phtf1, Phtf2, Phyhip, Phykpl, Pi4k2b, Pi4ka, Pi4kb, Pias1, Pias3, Pias4, Pibf1, Picalm, Pick1, Pidd1, Pif1, Pigb, Pigf, Pigh, Pigk, Pigl, Pign, Pigo, Pigp, Pigq, Pigr, Pigt, Pigw, Pigx, Pigyl, Pigz, Pih1d1, Pik3ap1, Pik3c2a, Pik3c3, Pik3ca, Pik3cb, Pik3r1, Pik3r3, Pik3r4, Pim1, Pim3, Pip4k2b, Pip4k2c, Pip4p1, Pip4p2, Pip5k1a, Pira6, Pisd, Pitpna, Pitpnb, Pitpnm1, Pitpnm2, Pitpnm3, Pja1, Pja2, Pjvk, Pkd2l2, Pkhd1, Pkhd1l1, Pkia, Pkib, Pkm, Pkmyt1, Pkn1, Pkn2, Pkn3, Pknox1, Pknox2, Pkp1 (PMID 21570461)
- Pkp2, Pkp3, Pla1a, Pla2g10, Pla2g15, Pla2g1b, Pla2g2e, Pla2g2f, Pla2g6, Pla2g7, Plaa, Plac1, Plagl2, Plau, Plaur, Plcb1, Plcb3, Plcd3, Plch1, Plcxd1, Pld1, Pld2, Pld3, Plec, Plek2, Plekha1, Plekha2, Plekha3, Plekha4, Plekha5, Plekha6, Plekha7, Plekha8, Plekhb2, Plekhf1, Plekhf2, Plekhg2, Plekhg3, Plekhg4, Plekhg5, Plekhh2, Plekhj1, Plekhm1, Plekhm3, Plekho1, Plekho2, Plin1, Plin2, Plin3, Plk1, Plk4, Plod1, Plod3, Plp1, Plp2, Plpbp, Plpp1, Plpp2, Plpp6, Plpp7, Plrg1, Pls3, Plscr1, Plscr2, Plscr3, Plscr4, Plxdc1, Plxna2, Plxnb1, Plxnb3, Pmaip1, Pml, Pmm2, Pmp2, Pmp22, Pmpcb, Pms2, Pmvk, Pnkd, Pnkp, Pnma1, Pnmt, Pnn, Pno1, Pnpla2, Pnpla6, Pnpla7, Pnpla8, Pnpo, Pnrc2, Poc1b, Podn, Pof1b, Pofut1, Pofut2, Pofut3, Poglut2, Pogz, Pola2, Polb, Pold1, Pold2, Pold3, Pold4, Poldip2, Poldip3, Pole, Pole3, Polg, Polg2, Polh, Poli, Polk, Poll, Polm, Polq, Polr1a, Polr1c, Polr1d, Polr1e, Polr1f, Polr1h, Polr2d, Rbp4, Polr2e, Polr2h, Polr2j, Polr3a, Polr3b, Polr3e, Polr3g, Polr3h, Polr3k, Polrmt, Pom121, Pomgnt2, Pomp, Pomt1, Pomt2, Pon2, Pon3, Pop1, Pop4, Pop5, Pop7, Por, Pou2f1, Pou2f3, Pou4f2, Pou6f1, Ppa1 (PMID 21570461)
- Ppa2, Ppargc1a, Ppargc1b, Ppat, Ppbp, Ppcs, Ppfibp1, Pphln1, Ppia, Ppid, Ppie, Ppif, Ppih, Ppil2, Ppil3, Ppip5k2, Ppl, Ppm1a, Ppm1d, Ppm1f, Ppm1g, Ppm1h, Ppm1j, Ppm1m, Ppm1n, Ppme1, Ppox, Ppp1ca, Ppp1cb, Ppp1cc, Ppp1r10, Ppp1r11, Ppp1r13b, Ppp1r13l, Ppp1r15a, Ppp1r15b, Ppp1r16a, Ppp1r17, Ppp1r1a, Ppp1r1c, Ppp1r2, Ppp1r3b, Ppp1r3f, Ppp1r42, Ppp1r8, Ppp1r9b, Ppp2ca, Ppp2cb, Ppp2r1a, Ppp2r1b, Ppp2r2c, Ppp2r2d, Ppp2r3c, Ppp2r5b, Ppp2r5c, Ppp2r5d, Ppp2r5e, Ppp3ca, Ppp3cb, Ppp3r1, Ppp4c, Ppp4r1, Ppp4r3a, Ppp4r3b, Ppp5c, Ppp6c, Ppp6r3, Ppt2, Pptc7, Pqbp1, Prc1, Prcp, Prdm4, Prdm6, Prdm9, Prdx1, Prdx2, Prdx3, Prdx4, Prdx5, Prdx6, Preb, Prelid3b, Prep, Prf1, Prh1, Prickle1, Prickle3, Prim2, Primpol, Prkaa2, Prkab1, Prkab2, Prkaca, Prkacb, Prkag1, Prkar1a, Prkca, Prkcd, Prkcg, Prkcsh, Prkd2, Prkd3, Prkg1, Prkg2, Prkn, Prkra, Prkrip1, Prkx, Prl2c4, Prl3d3, Prl7a1, Prlr, Prmt1, Prmt2, Prmt3, Prmt5, Prmt6, Prmt7, Prnp, Proc, Procr, Prodh, Prok1, Prokr1, Prorsd1, Pros1, Prox1, Prpf18, Prpf19, Prpf3, Prpf31, Prpf38a, Prpf38b, Prpf40a, Prpf40b, Prpf8, Prps1, Prps2, Prr11, Prr13, Prr14, Prr3, Prr7, Prrg2, Prss27, Prss29, Prss36, Prss42, Prtn3 (PMID 21570461)
- Prune1, Prx, Psapl1, Psat1, Psca, Psen1, Psen2, Psenen, Psg17, Psg18, Psg23, Psg27, Psip1, Pskh1, Psma2, Psma4, Psma5, Psma6, Psma7, Psmb1, Psmb10, Psmb2, Psmb3, Psmb4, Psmb5, Psmb6, Psmb7, Psmc1, Psmc2, Psmc3, Psmc3ip, Psmc4, Psmc5, Psmd1, Psmd10, Psmd11, Psmd12, Psmd13, Psmd14, Psmd2, Psmd4, Psmd6, Psmd7, Psmd8, Psmd9, Psme1, Psme2, Psme3, Psme4, Psmf1, Psmg1, Psmg2, Psors1c2, Pspc1, Psrc1, Pstpip1, Pstpip2, Ptbp1, Ptbp3, Ptcd3, Ptch2, Ptcra, Ptdss2, Pten, Pter, Ptger2, Ptges, Ptges2, Ptges3, Ptgis, Ptgr3, Ptgs1, Ptk2, Ptms, Ptn, Ptp4a2, Ptp4a3, Ptpa, Ptpdc1, Ptpn1, Ptpn11, Ptpn12, Ptpn14, Ptpn18, Ptpn3, Ptpn6, Ptpn7, Ptpn9, Ptpra, Ptprb, Ptpre, Ptprh, Ptprk, Ptprs, Ptrh1, Ptrh2, Pts, Pttg1, Pttg1ip, Ptx3, Puf60, Pum1, Pum2, Purb, Purg, Pus1, Pus10, Pus3, Pus7l, Pvr, Pwp2, Pwwp2b, Pwwp3a, Pxdn, Pxmp4, Pxn, Pxylp1, Pycr2, Pycr3, Pygb, Pygl, Pygm, Pygo1, Pygo2, Pyroxd1, Pyy, Qars1, Qdpr, Qrich1, Qrsl1, Qsox1, Qtrt1, R3hdm2, R74862, Rab10, Rab11a, Rab11fip2, Rab11fip3, Rab11fip5, Rab12, Rab13, Rab14, Rab15, Rab17, Rab18, Rab1a, Rab1b, Rab20, Rab21, Rab23 (PMID 21570461)
- Rab27a, Rab27b, Rab28, Rab2a, Rab31, Rab32, Rab33a, Rab33b, Rab34, Rab35, Rab39b, Rab3a, Rab3b, Rab3d, Rab3gap1, Rab3gap2, Rab3ip, Rab43, Rab4a, Rab4b, Rab5a, Rab5b, Rab5c, Rab6a, Rab6b, Rab7, Rab8a, Rab8b, Rab9, Rabac1, Rabep1, Rabep2, Rabgef1, Rabggta, Rabggtb, Rabif, Rabl2, Rabl3, Rac1, Rack1, Rad1, Rad17, Rad18, Rad23a, Rad23b, Rad51, Xrcc2, Rad51ap1, Rad51c, Rad52, Rad9a, Rad9b, Rae1, Raet1b, Rai14, Rala, Ralb, Ralbp1, Ralgps2, Raly, Ramp3, Ran, Ranbp1, Ranbp10, Ranbp3l, Ranbp9, Rangap1, Rap1b, Rap1gap, Rap1gap2, Rap2a, Rap2b, Rap2c, Rapgef1, Rapgef3, Rapgef5, Rapgef6, Rapsn, Rara, Rarg, Rars1, Rars2, Rasa1, Rasa2, Rasal1, Rasef, Rasgef1b, Rasgrf1, Rasgrp3, Rasl10a, Rasl10b, Rasl11a, Rasl11b, Rassf1, Rassf3, Rassf4, Rin2, Rassf5, Rassf7, Raver1, Rb1, Rbak, Rbbp5, Rbbp6, Rbbp7, Rbbp9, Rbck1, Rbfox2, Rbks, Rbl1, Rbm10, Rbm12, Mak16, Rbm14, Rbm15, Rbm18, Rbm19, Rbm26, Rbm28, Rbm38, Rbm4, Rbm41, Rbm42, Rbm43, Rbm47, Rbm5, Rbm6, Rbm8a, Rbms1, Rbms2, Rbmx, Rbmx2, Rbp2, Rbpms2, Rbsn, Rbx1, Rc3h1, Rcan3, Rcbtb2, Rcc1, Rcc1l, Rcc2, Rce1, Rchy1, Rcl1, Rcor2, Rcsd1, Rdh10, Rdh11, Rdh12, Rdh19, Rdh5 (PMID 21570461)
- Rdh7, Rdm1, Rec8, Recql5, Reep3, Reep4, Reep5, Reep6, Reg1, Reg3d, Reg4, Rel, Rela, Rell1, Relt, Rem1, Rem2, Rer1, Ret, Retnla, Retreg1, Retreg2, Retsat, Rev1, Rev3l, Rex2, Rexo1, Rfc1, Slc19a1, Rfc2, Rfc3, Rfc4, Rfc5, Rfesd, Rffl, Rfpl4, Rft1, Rftn1, Rfwd3, Rfx1, Rfx2, Rfx7, Rfxank, Rfxap, Rgl1, Rgl2, Rgma, Rgp1, Rgs10, Rgs12, Rgs16, Rgs19, Rgs3, Rgs7bp, Rhbdd1, Rhbdd2, Rhbdd3, Rhbdf1, Rhbdf2, Rhbdl1, Rhbdl2, Rhbdl3, Rhcg, Rheb, Rhebl1, Rhoa, Rhob, Rhobtb2, Rhobtb3, Rhoc, Rhod, Rhog, Rhoq, Rhot1, Rhot2, Rhou, Rhox5, Ribc1, Ric8b, Rida, Rilpl1, Rilpl2, Rin1, Rin3, Riok1, Riok3, Riox2, Ripk1, Ripk2, Ripk4, Rit1, Rlbp1, Rlim, Rmi1, Rmnd1, Rmnd5b, Rnase11, Rnase4, Rnaseh1, Rnaseh2c, Rnd1, Rnd3, Rnf10, Rnf103, Rnf11, Rnf113a2, Rnf114, Rnf115, Rnf121, Rnf128, Rnf139, Rnf145, Rnf166, Rnf167, Rnf168, Rnf170, Rnf181, Rnf183, Rnf185, Rnf19a, Rnf214, Rnf215, Rnf216, Rnf220, Rnf24, Rnf25, Rnf26, Rnf31, Rnf34, Rnf38, Rnf4, Rnf40, Rnf41, Rnf43, Rnf44, Rnf5, Rnf6, Rnf8, Rnft2, Rngtt, Rnmt, Rnps1, Rnu6, Ro60, Robo1, Robo2, Robo4, Rock2, Rogdi, Rom1, Rora (PMID 21570461)
- Rp9, Rpa2, Rpa3, Rpain, Rpap1, Rpap2, Rpap3, Rpf2, Rpgr, Rpgrip1l, Rpia, Rpl12, Rpl13a, Rpl14, Rpl18, Rpl19, Rpl21, Rpl22, Rpl22l1, Rpl23, Rpl24, Rpl27, Rpl27a, Rpl28, Rpl3, Rpl30, Rpl34, Rpl35, Rpl36a, Rpl36al, Rpl37, Rpl39, Rpl39l, Rpl4, Rpl41, Rpl6, Rpl7a, Rpl7l1, Rpl9, Rplp1, Rpn1, Rpn2, Rpp21, Rpp25, Rpp30, Rpp38, Rprd1a, Rprd1b, Rprd2, Rps10, Rps11, Rps12, Rps13, Rps14, Rps15, Rps15a, Rps16, Rps19, Rps19bp1, Rps2, Rps21, Rps24, Rps25, Rps26, Rps27a, Rps27l, Rps3, Rps3a1, Rps4x, Rps4l, Rps5, Rps6, Rps6ka1, Rps6ka3, Rps6ka4, Rps6kb2, Rps7, Rps8, Rps9, Rpsa, Rpusd1, Rpusd4, Rrad, Rragc, Rras, Rras2, Rrbp1, Rreb1, Rrm1, Rrm2, Rrm2b, Rrn3, Rrp1, Rrp15, Rrp1b, Rrp7a, Rrp9, Rrs1, Rsad1, Rsf1, Rsl1d1, Rsph3a, Rspry1, Rsrc1, Rsrc2, Rsu1, Rtel1, Rtkn, Rtn1, Rtn2, Rtn3, Rtn4, Rtn4ip1, Rtn4r, Rtn4rl1, Rttn, Rufy1, Rufy2, Rundc1, Rundc3a, Rundc3b, Rusc2, Ruvbl1, Ruvbl2, Rwdd1, Rwdd2b, Rwdd3, Rwdd4a, Rxrb, Rxrg, Ryk, S100a1, S100a10, S100a11, S100a13, S100a14, S100a16, S100a6, S100a7a, S100a8, S100pbp, S1pr2, Sac3d1, Sacs, Sae1, Sag, Sall1, Sall2, Samd14, Samd4, Samd4b (PMID 21570461)
- Samd9l, Samhd1, Samsn1, Sap130, Sf3b3, Sap18, Sap30, Sap30bp, Sap30l, Sar1a, Sar1b, Saraf, Sardh, Sars1, Sars2, Sart1, Sart3, Sass6, Sat2, Slc38a2, Sav1, Sbds, Sbf1, Sbk1, Sbno1, Sbno2, Sbsn, Scamp1, Scamp2, Scamp3, Scamp4, Scand1, Scap, Scaper, Scarb1, Scarb2, Scarf1, Sccpdh, Scd1, Scel, Scgb1b2, Schip1, Scly, Scmh1, Scn11a, Scn5a, Scn7a, Scnm1, Scnn1a, Scoc, Scrib, Scrn2, Sctr, Scube1, Scx, Scyl1, Scyl3, Sdad1, Sdc1, Sdc2, Sdc4, Sdcbp, Sdf2, Sdf4, Sdhaf3, Sdhb, Sdhc, Sdhd, Sdk2, Sdsl, Sec11a, Sec11c, Sec13, Sec14l1, Sec14l2, Sec16a, Sec16b, Sec22a, Sec22b, Sec22c, Sec23a, Sec23ip, Sec24b, Sec24d, Sec61a1, Sec61a2, Sec61b, Sec61g, Sec62, Sec63, Secisbp2, Secisbp2l, Sectm1a, Seh1l, Sel1l, Sel1l2, Selenbp2, Selenom, Selenon, Selenop, Selenos, Selenow, Selp, Sema3a, Sema3b, Sema3c, Sema4a, Sema4b, Sema4f, Sema6b, Sema6c, Semp2l2a, Senp1, Senp2, Senp3, Senp5, Senp6, Senp7, Senp8, Sephs1, Sephs2, Serbp1, Serf1, Sergef, Serinc1, Serinc3, Serinc5, Serpina10, Serpina11, Serpina4-ps1, Serpinb11, Serpinb13, Serpinb1a, Serpinb2, Serpinb3d, Serpinb6b, Serpinb9b, Serpinb9g, Serpind1, Serpine1, Serpine2, Serpinf1, Serping1, Serpini1, Sertad1, Sertad2, Sertad3, Sesn1, Sesn2, Sesn3, Set, Setd1b (PMID 21570461)
- Setd2, Setd3, Setd4, Setd6, Setd7, Setdb1, Setdb2, Setmar, Setx, Sez6, Sf1, Sf3a1, Sf3a3, Sf3b1, Sf3b2, Sf3b5, Sfi1, Sfmbt1, Sfrp1, Clasrp, Srsf3, Sfswap, Sft2d2, Sftpc, Sp5, Sftpd, Sfxn1, Sfxn5, Sgca, Sgf29, Sgk1, Sgk3, Sgms1, Sgms2, Sgo1, Sgpl1, Sgpp1, Spp1, Sgsh, Sgsm1, Sgsm2, Sgsm3, Sgta, Sgtb, Sh2b1, Sh2b2, Sh3bgrl2, Sh3bp5, Sh3bp5l, Sh3d19, Sh3gl1, Sh3gl2, Sh3glb1, Sh3glb2, Sh3kbp1, Sh3pxd2a, Sh3pxd2b, Sh3rf1, Sh3tc1, Sh3tc2, Sh3yl1, Sharpin, Shc1, Shd, Shf, Shisa4, Shisa5, Shkbp1, Shmt2, Shoc2, Shprh, Shq1, Shroom2, Shroom3, SI, Siah1a, Siah1b, Siah2, Sidt2, Sigirr, Siglech, Sigmar1, Sik1, Sik2, Sil1, Sin3a, Sin3b, Sipa1, Sipa1l1, Sirt1, Sirt2, Sirt3, Sirt5, Sirt6, Sirt7, Six5, Skap2, Skic2, Skic8, Skil, Skp1, Skp2, Slain2, Slamf9, Slc10a1, Slc10a2, Slc10a3, Slc10a7, Slc11a1, Slc11a2, Slc12a3, Slc12a4, Slc12a5, Slc12a6, Slc12a7, Slc12a8, Slc12a9, Slc13a2, Slc13a4, Slc14a1, Slc15a4, Slc16a1, Slc16a10, Slc16a13, Slc16a14, Slc16a6, Slc16a8, Slc16a9, Slc18a1, Slc18a3, Slc19a2, Slc19a3, Slc1a2, Slc1a3, Slc1a4, Slc1a5, Slc1a6, Slc20a1, Slc22a1, Slc22a14, Slc22a21, Slc22a5, Slc22a7, Slc23a1, Slc25a10, Slc25a11, Slc25a12, Slc25a13, Slc25a14, Slc25a15, Slc25a16, Slc25a17 (PMID 21570461)
- Slc25a18, Slc25a19, Slc25a20, Slc25a22, Slc25a23, Slc25a24, Slc25a25, Slc25a26, Slc25a29, Slc25a3, Slc25a30, Slc25a32, Slc25a33, Slc25a37, Slc25a38, Slc25a44, Slc25a45, Slc25a5, Slc26a2, Slc26a6, Slc26a9, Slc27a1, Slc27a3, Slc27a4, Slc29a1, Slc29a3, Slc2a10, Slc2a6, Slc2a8, Slc30a1, Slc30a6, Slc30a7, Slc31a1, Slc31a2, Slc35a1, Slc35a2, Slc35a3, Slc35a4, Slc35b1, Slc35b3, Slc35b4, Slc35c1, Slc35h1, Slc35e1, Slc35e3, Slc35e4, Slc35f1, Slc35f2, Slc35f3, Slc35f5, Slc36a1, Slc36a2, Slc37a4, Slc38a10, Slc38a4, Slc38a9, Slc39a1, Slc39a10, Slc39a11, Slc39a14, Slc39a3, Slc39a4, Slc39a5, Slc39a6, Slc39a7, Slc39a8, Slc3a2, Slc40a1, Slc44a2, Slc44a4, Slc45a3, Slc45a4, Slc46a1, Slc49a3, Slc49a4, Slc4a11, Slc4a1ap, Slc4a2, Slc4a3, Slc4a8, Slc50a1, SLC52A1, Slc5a1, Slc5a2, Slc5a3, Slc5a5, Slc5a6, Slc66a1, Slc66a3, Slc6a13, Slc6a14, Slc6a15, Slc6a20a, Slc6a6, Slc6a8, Slc6a9, Slc7a1, Slc7a2, Slc7a3, Slc7a11, Slc7a6, Slc7a6os, Slc7a7, Slc8a1, Slc8b1, Slc9a1, Slc9a6, Slc9a7, Slc9a8, Slc9b2, Slco1a5, Slco1a6, Slco2a1, Slco3a1, Slco4a1, Slf2, Slfn1, Slfn2, Slfn5, Slfnl1, Slitrk6, Slk, Slmap, Sltm, Slu7, Slx4, Smad1, Smad2, Smad3, Smad5, Smad6, Smarca4, Smarcal1, Smarcb1, Smarcc1, Smarcc2, Smarcd1, Smarcd2, Smarce1, Smc1a, Smc2, Smc3, Smc6, Smchd1, Smg5, Smg6, Smg7, Smn1, Smo, Smox, Smoc1, Smpd1, Smpd2 (PMID 21570461)
- Smpd3, Smpd4, Smpdl3b, Smtn, Smug1, Smurf1, Smyd2, Smyd4, Smyd5, Snai1, Snai3, Snap23, Snap29, Snapc1, Snapc2, Snapc3, Snapc4, Snapc5, Snapin, Sncaip, Sncg, Snd1, Snf8, Snip1, Snn, Snora65, Snrk, Snrnp70, Snrpa, Snrpb, Snrpd1, Snrpd2, Snrpd3, Snrpg, Snta1, Sntb2, Snu13, Snupn, Snw1, Snx1, Snx10, Snx11, Snx12, Snx13, Snx14, Snx15, Snx16, Snx17, Snx18, Snx19, Snx2, Snx21, Snx24, Snx25, Snx3, Snx30, Snx33, Snx4, Snx5, Snx6, Snx7, Snx8, Snx9, Soat1, Socs3, Socs4, Socs5, Socs6, Socs7, Sod1, Sod2, Sod3, Son, Sorbs2, Sorbs3, Sord, Sort1, Sos1, Sostdc1, Sox12, Sox2, Sox30, Sox4, Sox5, Sox8, Sox9, Sp1, Sp100, Sp4, Spag1, Spag16, Spag5, Spag7, Spag9, Sparc, Spast, Spata2, Spata22, Spata7, Spata9, Spc24, Spc25, Spcs1, Spcs3, Spdl1, Specc1l, Spef1, Spg21, Spg7, Sphk1, Sphk2, Spib, Spice1, SPIN, Spin4, Spink4, Spint1, Spint2, Spire2, Spn, Spns1, Spock3, Spon2, Spop, Sppl3, Spr, Spred1, Spred2, Sprr1a, Sprr1b, SPRR2A, Sprr2e, Sprr2h, Sprr4, Spry4, Spryd3, Spryd4, Spsb1, Spsb2, Spsb3, Spsb4, Spta1, Sptbn4, Sptlc1, Sptlc2, Spz1, Sqstm1, Sra1, Srd5a1, Srebf2 (PMID 21570461)
- Srek1ip1, Srf, Srfbp1, Sri, Srl, Srm, Srp14, Srp19, Srp54a, Srp68, Srp72, Srp9, Srpk1, Srpra, Srprb, Srr, Srrd, Srrm1, Srrm2, Srrt, Srsf1, Srsf10, Srsf2, Srsf6, Srsf7, Srsf9, Ss18, Ss18l1, Ss18l2, Ssb, Ssbp1, Ssbp3, Ssbp4, Ssh2, Ssh3, Ssna1, Sspo, Ssr4, Ssrp1, Sstr5, Ssx2ip, St3gal1, St3gal2, St3gal3, St3gal6, St6gal1, St6galnac4, St6galnac6, St7, St7l, St8sia1, Stab1, Stab2, Stac3, Stag1, Stag3, Stam2, Stambpl1, Stard10, Stard13, Stard3, Stard4, Stard5, Stard7, Stard8, Stat1, Stat3, Stat6, Stau1, Stau2, Stbd1, Stc2, Steap1, Steap3, Stfa1, Stip1, Stk11, Stk11ip, Stk17b, Whr1, Stk24, Stk25, Stk3, Stk32b, Stk35, Stk36, Stk38, Stk38l, Stk4, Stk40, Stmn1, Stn1, Stoml1, Stoml2, Ston2, Stra6, Stradb, Strap, Strbp, Strn4, Stt3a, Stt3b, Stx12, Stx16, Stx17, Stx18, Stx1a, Stx1b, Stx2, Stx3, Stx4a, Stx5a, Stx6, Stx7, Stx8, Stxbp2, Stxbp6, Styx, Sub1, Suclg1, Suclg2, Suds3, Sugp1, Sugt1, Sulf1, Sult1c2, Sult2b1, Sumf1, Sumf2, Sumo1, Sumo2, Sumo3, Sun1, Sun2, Sun5, Suox, Supt3, Supt4a, Supt6, Supv3l1, Surf1, Surf2, Surf4, Surf6, Suv39h1, Suv39h2, Suz12, Svep1, Svs3b, Svs4 (PMID 21570461)
- Swap70, Syap1, Vamp7, Sycp2, Syf2, Syncrip, Syngr2, Synj2bp, Synm, Synrg, Syp, Sypl1, Sys1, Syt12, Syt17, Sytl2, Syvn1, Taar3, Taar5, Taar7b, Taar7d, Tab1, Tab2, Tab3, Tacr1, Tada1, Tada2a, Tada3, Taf11, Taf12, Taf13, Taf15, Taf1c, Taf1d, Taf3, Taf4, Taf5, Taf5l, Taf6, Taf7, Taf9, Taf9b, Tafazzin, Tagap, Tagln3, Taldo1, Tamalin, Tank, Tap1, Tap2, Tapbp, Tapbpl, Tapt1, Tarbp2, Tardbp, Tars3, Tas2r115, Tas2r120, Tas2r121, Tas2r134, Tas2r137, Tas2r139, Tas2r140, Tas2r144, Tasp1, Tatdn2, Tax1bp1, Tax1bp3, Tbc1d1, Tbc1d10a, Tbc1d10b, Tbc1d12, Tbc1d13, Tbc1d14, Tbc1d15, Tbc1d17, Tbc1d2, Tbc1d20, Tbc1d22a, Tbc1d23, Tbc1d24, Tbc1d25, Tbc1d2b, Tbc1d31, Tbc1d5, Tbc1d7, Tbc1d8, Tbc1d9b, Tbca, Tbcb, Tbk1, Tbl1x, Tbl1xr1, Tbl2, Tbl3, Tbp, Tbpl1, Tbrg1, Tbrg4, Tbx10, Tbx20, Tbx3, Tbxa2r, Tcam1, Tcea1, Tcea2, Tcea3, Tceal5, Tceal8, Tceal9, Tcerg1, Tcf12, Tcf19, Tcf20, Tcf21, Tcf25, Tcf7, Tcf7l2, Tcfl5, Tcirg1, Tcof1, Tcp1, Tcp10a, Tcp11, Tcp11l1, Tcstv2a, Tcta, Tctn3, Tdg, Tdp1, Tdpoz1, Tdpoz2, Tdrd12, Tdrd3, Tdrd7, Tead2, Tead3, Tead4, Tec, Tecr, Tectb, Tef, Tek, Tenm4, Tent2, Terf2, Terf2ip, Tert, Tes, Tesc (PMID 21570461)
- Tex10, Tex101, Tex11, Tex19.2, Tex2, Tex261, Tex264, Tex9, Tfam, Tfap2a, Tfap4, Tfb1m, Tfb2m, Tfcp2, Tfdp1, Tfdp2, Tfe3, Tff2, Tfg, Tfip11, Tfpt, Tfrc, Tgfb1, Tgfb3, Tgfbr1, Tgfbr2, Tgfbrap1, Tgif1, Tgif2, Tgif2lx1, Tgm1, Tgoln1, Tgs1, Tgtp1, Tha1, Thada, Thap1, Thap11, Thap12, Thap3, Thap4, Thap7, Thbs3, Thg1l, Thnsl1, Thoc1, Thoc3, Thoc5, Thoc6, Thop1, Thra, Thrap3, Thsd4, Thumpd1, Thumpd3, Thyn1, Tia1, Tial1, Tifab, Tigd2, Timd2, Timeless, Timm10, Timm10b, Timm13, Timm17a, Timm17b, Timm44, Timm50, Timm8a1, Timm8b, Timm9, Timp1, Timp2, Timp4, Tinagl1, Tipin, Tirap, Tjp1, Tjp2, Tkt, Tlcd1, Tlcd5, Tle1, Tle2, Tle3, Tle5, Tle6, Tlk1, Tlk2, Tln1, Tlr11, Tlr2, Tlr4, Tlr7, Tm2d2, Tm2d3, Tm4sf1, Tm7sf2, Tm9sf2, Tm9sf3, Tm9sf4, Tmbim1, Tmbim4, Tmbim6, Tmc5, Tmc6, Tmc8, Tmcc3, Tmco5a, Tmco6, Tmed1, Tmed2, Tmed3, Tmed4, Tmed8, Tmed9, Tmem100, Tmem101, Tmem102, Tmem106a, Tmem106c, Tmem107, Tmem109, Tmem116, Tmem120a, Tmem120b, Tmem121, Tmem126a, Tmem126b, Tmem127, Tmem128, Tmem130, Tmem132e, Tmem134, Tmem135, Tmem138, Tmem140, Tmem141, Tmem143, Tmem144, Tmem147, Tmem14c, Tmem150a, Tmem158, Tmem160, Tmem161a, Tmem164, Tmem167, Tmem167b (PMID 21570461)
- Tmem168, Tmem169, Tmem171, Tmem175, Tmem176a, Tmem176b, Tmem177, Tmem183a, Tmem184b, Tmem184c, Tmem185b, Tmem19, Tmem192, Tmem198, Vma12, Tmem201, Tmem205, Tmem208, Tmem209, Tmem214, Tmem215, Tmem218, Tmem237, Tmem259, Tmem26, Tmem33, Tmem37, Tmem38b, Tmem39a, Tmem40, Tmem41a, Tmem41b, Tmem42, Tmem43, Tmem45a, Tmem50a, Tmem50b, Tmem53, Tmem59l, Tmem60, Tmem63a, Tmem63b, Tmem63c, Tmem65, Tmem67, Tmem68, Tmem70, Tmem71, Tmem74, Tmem79, Tmem82, Tmem86a, Tmem86b, Tmem87a, Tmem88, Tmem9, Tmem97, Tmem98, Tmem9b, Tmigd1, Tmod1, Tmod2, Tmod3, Tmod4, Tmpo, Tmprss11a, Tmprss11d, Tmprss13, Tmprss2, Tmprss6, Tmprss7, Tmsb10, Tmt1a, Tmt1b, Tmtc2, Tmub1, Tmx1, Tmx4, Tnfaip1, Tnfaip3, Tnfaip8, Tnfrsf10b, Tnfrsf11b, Tnfrsf12a, Tnfrsf17, Tnfrsf19, Tnfrsf1a, Tnfrsf21, Tnfrsf22, Tnfrsf26, Tnfrsf4, Tnfrsf9, Tnfsf11, Tnip1, Tnip2, Tnks, Cnot12, Tnnc1, Tnpo1, Tnpo2, Tnrc18, Tnrc6a, Tnrc6b, Tns4, Tnxb, Tob1, Toe1, Togaram2, Tollip, Tom1, Tomm22, Tomm34, Tomm6, Tomm7, Top1, Top1mt, Top2a, Top3a, Top3b, Topbp1, Topors, Tor1aip1, Tor1b, Tor2a, Tpbpb, Tpcn1, Tpcn2, Tpd52, Tpd52l1, Tpd52l2, Tpi1, Tpk1, Tpm1, Tpm3, Tpm4, Tpmt, Tpp2, Tppp3, Tpra1, Tprg1l, Tprkb, Tpst1, Tpst2, Tpx2, Tra2a, Traf2, Traf3, Ift54, Traf4, Traf5 (PMID 21570461)
- Traf7, Trafd1, Traip, Trak1, Trak2, Tram1, Tram2, Trap1, Trappc1, Trappc12, Trappc2, Trappc2l, Trappc3, Trappc5, Trappc6a, Trappc9, Trarg1, Treml1, Trex1, Trex2, Trf, Trhr, Trhr2, Triap1, Trib2, Trib3, Trim10, Trim11, Trim14, Trim16, Trim2, Trim21, Trim23, Trim26, Trim3, Trim31, Trim32, Trim33, Trim37, Trim39, Trim40, Trim41, Trim44, Trim45, Trim46, Trim47, Trim54, Trim56, Trim62, Trim63, Trim65, Trim68, Trim8, Triobp, Trip10, Trip12, Trip6, Trit1, Trmt1, Trmt10a, Trmt10c, Tyw2, Trmt2a, Trmt6, Trp53bp1, Trp53bp2, Trp53i11, Trp53inp1, Trp53inp2, Trp63, Trp73, Trpc4ap, Trpc6, Trpm1, Trpm3, Trpm8, Trps1, Trpt1, Trpv4, Trub1, Trub2, Tsc1, Tsc2, Tsc22d1, Tsc22d2, Tsc22d3, Tsc22d4, Tsen15, Tsen2, Tsen34, Tsen54, Tsfm, Tsg101, Tsga8, Tsn, Tspan12, Tspan13, Tspan14, Tspan17, Tspan2, Tspan3, Tspan31, Tspan33, Tspan4, Tspan6, Tspan8, Tspo, Tspoap1, Tspyl1, Tsr1, Tsr2, Tssc4, Tssk2, Tssk4, Tst, Tsx, Ttc1, Ttc12, Ttc13, Ttc14, Ttc17, Ttc19, Ttc21a, Ttc22, Ttc23, Ttc27, Ttc33, Ttc39a, Ttc4, Ttc7, Ttc8, Ttf2, Ttl, Ttll1, Ttll4, Ttll5, Ttll6, Ttll9, Ttpal, Ttr, Ttyh2, Ttyh3, Tub, Tuba1a, Tuba1b, Tuba1c, Tuba3a, Tuba3b, Tuba4a, Tuba8 (PMID 21570461)
- Tubb1, Tubb2a, Tubb2b, Tubb4a, Tubb5, Tubb6, Tubd1, Tubg1, Tubgcp2, Tubgcp4, Tufm, Tuft1, Tug1, Tulp3, Tulp4, Tusc2, Nprl2, Tut1, Tut7, Twist2, Twnk, Twsg1, Txlna, Txn1, Txn2, Txndc11, Txndc12, Txndc15, Txndc5, Txndc9, Txnip, Txnl1, Txnl4b, Txnrd1, Txnrd2, Txnrd3, Tyk2, Tyms, Tyms-ps, Tyr, Tyro3, Tyw3, U2af1l4, U2af2, Uaca, Uap1, Uba1, Uba2, Uba3, Uba5, Uba7, Ubac1, Ubac2, Ubap1, Ubap2, Ubap2l, Ubash3a, Ubb, Ube2a, Ube2b, Ube2c, Ube2d2a, Ube2d3, Ube2e1, Ube2e2, Ube2e3, Ube2f, Ube2g1, Ube2g2, Ube2j1, Ube2j2, Ube2k, Ube2l3, Ube2l6, Ube2m, Ube2n, Ube2o, Ube2q1, Ube2q2, Ube2r2, Ube2s, Ube2u, Ube2z, Ube3a, Ube3c, Ube4a, Ube4b, Ubiad1, Ubl3, Ubl4a, Ubl5, Ubl7, Ublcp1, Ubox5, Ubp1, Ubqln1, Ubr1, Ubr5, Ubr7, Ubtd2, Ubtf, Ubxn1, Ubxn11, Ubxn2a, Ubxn6, Uchl3, Uchl4, Uchl5, Uck1, Uck2, Uevld, Ufc1, Ufm1, Ufsp1, Ufsp2, Ugcg, Ugp2, Ugt1a6a, Ugt2b1, Ugt2b36, Ugt3a2, Uhmk1, Uhrf1, Uhrf2, Ulk1, Ulk2, Umodl1, Umps, Unc119b, Unc13d, Unc45a, Unc5a, Unc5b, Unc93b1, Uncx, Ung, Unk, Unkl, Upf1, Upf3a, Upk1a, Upk1b, Upk3a, Upk3b, Upp1, Uqcc1, Uqcr11, Uqcrc1, Uqcrc2, Uqcrfs1, Uqcrh (PMID 21570461)
- Urb2, Urm1, Urod, Uros, Use1, Usf1, Usf2, Ush2a, Uso1, Usp1, Usp10, Usp14, Usp15, Usp16, Usp17lc, Usp17le-ps, Usp18, Usp19, Usp2, Usp20, Usp21, Usp22, Usp25, Usp26, Usp28, Usp3, Usp30, Usp33, Usp37, Usp39, Usp4, Usp45, Usp46, Usp47, Usp48, Usp53, Usp54, Usp6nl, Usp7, Usp8, Usp9x, Uspl1, Utp11, Utp15, Utp23, Utp4, Utp6, Utrn, Uxs1, Uxt, V1rd19, Vac14, Vamp2, Vamp3, Vamp5, Vamp8, Vangl2, Vapa, Vapb, Vars1, Vars2, Vasn, Vasp, Vat1, Vax2, Vbp1, Vcam1, Vcl, Vcp, Vcpip1, Vdac1, Vdac2, Vdac3, Vdr, Vegfa, Vegfb, Vegfc, Vezf1, Vezt, Vgf, Vgll4, Vhl, Vil1, Vim, Vldlr, Vmn1r178, Vmn1r200, Vmn1r202, Vmn1r215, Vmn1r220, Vmn1r23, Vmn1r28, Vmn1r66, Vmn2r29, Vmn2r81, Vmp1, Vpreb1b, Vps11, Vps13a, Vps16, Vps18, Chmp3, Vps25, Vps26a, Vps26b, Vps26c, Vps28, Vps29, Vps33b, Vps35, Vps36, Vps37a, Vps37b, Vps37c, Vps37d, Vps39, Vps41, Vps45, Vps4a, Vps53, Vps72, Vrk1, Vrk2, Vrk3, Vsnl1, Vti1a, Vti1b, Vwa3a, Vwa5a, Vwde, Wars2, Wasf1, Wasf2, Washc3, Wasl, Wbp1, Wbp11, Wbp2, Wbp4, Wdfy1, Wdhd1, Wdr1, Wdr13, Wdr18, Wdr20, Dcaf4, Wdr24, Wdr26, Wdr3, Wdr31 (PMID 21570461)
- Dcaf10, Wdr37, Wdr38, Wdr4, Wdr45b, Wdr46, Wdr47, Wdr5, Wdr54, Wdr55, Wdr59, Wdr5b, Wdr6, Wdr62, Wdr70, Wdr74, Wdr75, Wdr76, Wdr77, Wee1, Wfdc12, Wfikkn2, Wfs1, Whamm, Wif1, Wipf1, Wipf2, Wipi1, Wipi2, Wiz, Wls, Wnk1, Wnk2, Wnt10a, Wnt10b, Wnt11, Wnt5b, Wnt6, Wnt9a, Wrap73, Wsb2, Wscd2, Wwc1, Wwc2, Wwox, Wwp1, Wwp2, Wwtr1, Xcl1, Xirp1, Xist, Xk, Xkr5, Xkr7, Xkr8, Xkrx, Xlr4a, Xlr5c, Xpa, Xpc, Xpnpep1, Xpnpep3, Xpo4, Xpo5, Xpo6, Xpo7, Xrcc1, Xrcc3, Xrcc6, Xrn1, Xrn2, Xylt1, Xylt2, Yap1, Ybx2, Ybx3, Yeats2, Yeats4, Yif1a, Yif1b, Yipf1, Yipf2, Yipf3, Yipf4, Yipf5, Yipf6, Yipf7, Ykt6, Ylpm1, Yme1l1, Yod1, Ypel3, Ypel5, Yrdc, Ythdf1, Ythdf2, Ythdf3, Ywhab, Ywhag, Ywhah, Ywhaq, Ywhaz, Yy1, Yy2, Zan, Zbed4, Zbtb1, Zbtb14, Zbtb17, Zbtb18, Zbtb2, Zbtb20, Zbtb21, Zbtb22, Zbtb24, Zbtb33, Zbtb39, Zbtb41, Zbtb43, Zbtb45, Zbtb46, Zbtb5, Zbtb7a, Zbtb8b, Zbtb9, Zc3h10, Zc3h12a, Zc3h12d, Zc3h14, Zc3h15, Zc3h18, Zc3h3, Zc3h7a, Zc3h8, Zc3hav1, Zc3hav1l, Zc3hc1, Zc4h2, Zcchc12, Zcchc14, Zcchc17, Zcchc9, Zcrb1, Zcwpw1, Zdhhc1, Zdhhc12, Zdhhc13, Zdhhc14, Zdhhc16, Zdhhc18 (PMID 21570461)
- Zdhhc20, Zdhhc21, Zdhhc24, Zdhhc3, Zdhhc4, Zdhhc6, Zdhhc7, Zdhhc9, Zeb1, Zeb2, Zer1, Zfand1, Zfand2a, Zfand2b, Zfand3, Zfand6, Zfat, Zfc3h1, Zfhx2, Zfhx3, Zfp1, Zfp101, Zfp108, Zfp11, Zfp111, Zfp119a, Zfp12, Zbtb35, Zfp143, Zfp148, Zfp160, Zfp180, Zfp184, Zfp185, Zfp202, Zfp212, Zfp213, Zfp219, Zfp235, Zfp236, Zfp239, Zfp24, Zfp251, Zfp26, Zfp263, Zfp27, Zfp275, Zfp276, Zfp277, Zfp28, Zfp280c, Zfp281, Zfp282, Zfp292, Zfp296, Zfp3, Zfp30, Zfp316, Zfp317, Zfp318, Zfp319, Zfp322a, Zfp326, Noazfp, Zfp335, Zfp346, Zfp35, Zfp354b, Zfp354c, Zfp36, Zfp367, Zfp369, Zfp37, Zfp382, Zfp395, Zfp397, Zfp41, Zfp410, Zfp414, Zfp418, Zfp42, Zfp422, Zfp428, Zfp449, Zfp451, Zfp457, Zfp458, Zfp459, Zfp46, Zfp462, Zfp512, Zfp513, Zfp516, Zfp524, Zfp532, Zfp553, Zfp560, Zfp566, Zfp568, Zfp57, Zfp579, Zfp58, Zfp583, Zfp592, Zfp593, Zfp595, Zfp597, Zfp60, Zfp606, Zfp607a, Zfp608, Zfp609, Zfp619, Zfp62, Zfp629, Zfp637, Zfp64, Zfp644, Zfp646, Zfp647, Zfp652, Zfp653, Zfp654, Zfp655, Zfp661, Zfp668, Zfp672, Zfp677, Zfp68, Zfp687, Zfp688, Zfp692, Zfp704, Zfp710, Zfp72, Zfp747, Zfp758, Zfp760, Zfp786, Zfp787, Zfp790, Zfp791, Zfp804a, Zfp809, Zfp810, Zfp811, Zfp82, Zfp830, Zfp85, Zfp87 (PMID 21570461)
- Zfp90, Zfp91, Gm44505, Zfp93, Zfp97, Zfpl1, Zftraf1, Zfy1, Zfyve1, Zfyve16, Zfyve19, Zfyve21, Zfyve27, Zgpat, Zhx1, Zhx2, Zhx3, Zkscan1, Zkscan14, Zkscan17, Zkscan3, Zkscan6, Zkscan8, Zmat3, Zmiz1, Zmym3, Zmym5, Zmynd11, Zmynd8, Znhit3, Znhit6, Znrf1, Znrf2, Zpbp2, Zpr1, Zranb1, Zranb2, Zranb3, Zrsr2, Zscan2, Zscan21, Zscan26, Zswim1, Zswim3, Zswim4, Zw10, Zwilch, Zxda, Zxdc, Zyg11b, Zyx, Zzz3 (PMID 21570461)
- A4gnt, Aacs, Aadac, Abcb1a, Abcc4, Abraxas2, Acaca, Acer1, Ache, Acnat2, Acox2, Acp6, Acsl3, Acsm3, Acta1, Adam11, Adam23, Adamts1, Adamts5, Adamts15, Adamts16, Adamts17, Adcy4, Adgre4, Adgrf1, Adgrg2, Adgrg3, Adh4, Adra2a, Adra2c, Adrb2, Adrb3, Agt, Ajuba, Akr1c6, Alox12, Alpl, Amelx, Amy1, Amy2a5, Amz1, Angptl4, Ankib1, Ankrd11, Ankrd2, Ankrd29, Ankrd37, Antxr2, Aox1, Aox3, Ap1m2, Ap5b1, Apcs, Apln, Apoa1, Apobec2, Apoc1, Apol10a, Apol10b, Apol7c, Apon, Aqp1, Aqp4, Arap2, Arfgef1, Arhgap11a, Arhgap15, Arhgef16, Arl13b, Arl4d, Armcx4, Arxes1, Arxes2, Aspg, Aspm, Atp23, mt-Atp6, Atp6v0d2, Aurkb, Avpr1a, Azin2, B4galt6, Baiap3, Bco1, Bend3, Bhlhe41, C5ar1, C6, Cacng1, Calhm6, Camk1d, Capn11, Ca1, Ca14, Casp1, Ccdc107, Ccdc120, Ccdc171, Ccdc89, Ccl20, Ccl9, Ccna2, Ccnj, Ccr3, Scart1, Cd180, Cd209f, Cd22, Cd244a, Cd34, Cdc42bpg, Cdcp1, Cdh18, Cdk15, Cdkn1c, Cdx4, Ceacam2, Cecr2, Cela3b, Celsr1, Cenpe, Cenpf, Ces1b, Ces1d, Ces1e, Ces2a, Ces2c, Ces3a, Ces3b, Cfap100, Cfap44, Cgref1, Chd3, Chic1, Chil3, Ciart, Ciita, Ckap2, Cldn14, Clec2h, Clec4n, Cmah, Cmtm8, Cnksr1, Cnmd, Cnnm4, Col1a2, Col25a1, Col4a3, Col4a4, Col6a2 (PMID 26377647)
- Col6a3, Col6a6, Col9a2, mt-Co3, Cpa1, Cpa2, Cpb1, Cpeb3, Crybg2, Csf2rb2, Csf3, Csnk1a1, Cspg5, Csrp2, Csrp3, Ctdspl, Ctla2b, Ctrc, Cubn, Cxcl13, Cxcl14, Cyb561, Cyba, Cybb, Cyfip2, Cyp2a22, Cyp2b10, Cyp2c23, Cyp2c40, Cyp2c69, Cyp2c70, Cyp2d9, Cyp2g1, Cyp2j11, Cyp2j9, Cyp3a16, Cyp3a25, Cyp3a41a, Cyp3a41b, Cyp3a59, Cyp4a12a, Cyp4a31, Cyp4f14, Cyp4f18, Cys1, Cystm1, Cytip, D17H6S56E-5, Dact2, Dchs1, Dct, Ddx60, Defa23, Defa6, Defb1, Deptor, Dgkh, Dio1, Dixdc1, Dkk3, Dlgap1, Dlk1, Dmbt1, Dnah11, Dnajb3, Dnase1, Dntt, Dock10, Dock11, Dpep2, Dsg1c, Dtl, Duox1, Duoxa1, Ecel1, Eci3, Eepd1, Efemp1, Egfbp2, Egr4, Eid1, Eif4g3, Elovl2, Elovl3, Elovl7, Eme1, Emp2, Endou, Enho, Eno1b, Enpep, Enpp3, Entpd1, Ephb2, Erbb4, Esrrg, Etnk1, Etnppl, F2rl1, Fabp12, Fam131c, Sack1a, Sack1f, Fam89a, Fam98b, Fasn, Fbxl16, Fbxw21, Fcer2a, Fgf9, Fgl1, Fgl2, Fhdc1, Fhit, Fibin, Flrt2, Flt1, Flt3, Fmn1, Fndc5, Foxred2, Fras1, Frem2, Fthl17e, Fut1, Fzd3, Gabbr1, Gabrr2, Gal3st1, Gas1, Gas6, Gask1a, Gata3, Gbp10, Gbp2b, Gbp4, Gbp6, Gbp8, Gcc1, Gcnt4, Gdf11, Gfra1, Gfra2, Ggct, Ghr, Gins2, Gnat1, Golgb1, Gpr12, Gpr141 (PMID 26377647)
